One subsystem of Published model iCB925, a genome-scale metabolic model of an organism that the file does not name: 1 reaction and 1 gene.
The model file names no subsystems; reactions are grouped by the subsystem or pathway that their identifiers have in BiGG, VMH, KEGG or MetaCyc, so a group may be only a fragment of its pathway.

1. Cobaltochelatase, EC 6.6.1.2
   atp + cobalt2 + h2o + hgbam => adp + co2dam + 3 h + pi  (cytoplasm)
   Genes: Cbei_1265

Subsystem: Cofactor and Prosthetic Group Biosynthesis, Porphyrin and Chlorophyll Metabolism